Anabolic Agents
Mesocricetus auratus, Comparative Toxicogenomics Database, MeSH D045930

Anabolic Agents results in decreased expression of protein:
- HTR1A (PMID 16914188)

Anabolic Agents affects the expression of protein:
- HTR1B (PMID 17201468)
